CASTOR1
Organism: Homo sapiens

Complexes listed under this subunit:
1. CASTOR1-CASTOR2 arginine binding complex: CASTOR2, CASTOR1 [ComplexPortal, hu.MAP2; PMID 14755292, 26972053, 27487210]
2. CASTOR1 arginine-sensing complex: CASTOR1 x2 [ComplexPortal, PDB; PMID 14755292, 26972053, 27487210; PDB:5GS9, PDB:5GT7, PDB:5GT8, PDB:5i2c, PDB:5gs9, PDB:5gt7, PDB:5GV2, PDB:5gv2]